IMP4: pathway-derived functional interactions
Reactome functional interaction network. Organism: Homo sapiens.

- IMP4 is acted on by [activation, catalysis] EXOSC10, EXOSC5, MTREX, XRN2.
- IMP4 is acted on by [activation, same complex, shared input] FCF1, HEATR1, NOL11, NOL6, RPS14, RPS2, RPS6, RPS7, RPS9, RRP36, RRP7A, UTP15, UTP18, UTP4, WDR43, WDR75.
- IMP4 is acted on by [activation] BOP1, FTSJ3, NCL, NIP7, NOL12, RBM28, RPS11, RPS13, RPS15A, RPS16, RPS23, RPS24, RPS27, RPS27L, RPS28, RPS3A, RPS5, RPS8, RRP1.
- IMP4 is acted on by [catalysis] C1D, EXOSC1, EXOSC2, EXOSC3, EXOSC4, EXOSC6, EXOSC7, EXOSC8, EXOSC9, MPHOSPH6.
- IMP4 is functionally linked, without direction, to [same complex] BMS1, DCAF13, DDX47, DDX49, DDX52, DHX37, EMG1, FBL, IMP3, KRR1, MPHOSPH10, NOC4L, NOP14, NOP56, NOP58, PDCD11, PWP2, RCL1, RRP9, SNU13, TBL3, UTP11, UTP14A, UTP20, UTP25, UTP3, UTP6, WDR3, WDR36, WDR46.